ubiquinol-6 biosynthesis from 4-hydroxybenzoate (eukaryotic)

Organism: Saccharomyces cerevisiae S288C
Source: YeastPathways SGD 22.5

Identifier: PWY3O-19
Synonyms: Q-6 biosynthesis; ubiquinone-6 biosynthesis (eukaryotic)
Pathway class: Ubiquinol Biosynthesis
Part of: superpathway of ubiquinone biosynthesis
Linked pathways: 4-hydroxybenzoate -> p-hydroxybenzoate biosynthesis
Evidence: author statement
References: PMID 11583838, 17248750, 6369767, 15792955, 2198286, 14701817, 11469793, 17482885, 13835567, 9452453, 8703953, 17391640, 15548532, 9083048, 620805, 16624818

Steps:
1. all-trans-hexaprenyl diphosphate + 4-hydroxybenzoate => 3-hexaprenyl-4-hydroxybenzoate + diphosphate (EC 2.5.1.39; RXN-9003)
   enzyme: para-hydroxybenzoate:hexaprenyl-diphosphate hexaprenyltransferase, encoded by COQ2 (YNR041C); evidence: experimental, PMID 1740455, 20534343, 20592037, 21944752
2. 3-hexaprenyl-4-hydroxybenzoate + oxygen + 2 reduced ferredoxin [iron-sulfur] cluster + 2 H+ => 3-all trans-hexaprenyl-4,5-dihydroxybenzoate + H2O + 2 oxidized ferredoxin [iron-sulfur] cluster (EC 1.14.15; RXN3O-58)
   enzyme: 3-hexaprenyl-4-hydroxybenzoate monooxygenase, encoded by COQ6 (YGR255C); evidence: experimental, PMID 12721307, 20534343, 21944752
3. S-adenosyl-L-methionine + 3,4-dihydroxy-5-all-trans-hexaprenylbenzoate => H+ + S-adenosyl-L-homocysteine + 3-methoxy-4-hydroxy-5-all-trans-hexaprenylbenzoate (EC 2.1.1.114; 2.1.1.114-RXN)
   no enzyme is linked to this step in the database
4. H+ + 3-all trans-hexaprenyl-4-hydroxy-5-methoxybenzoate => 2-all trans-hexaprenyl-6-methoxyphenol + CO2 (EC 4.1.1; RXN3O-73)
   no enzyme is linked to this step in the database
5. 2-all trans-hexaprenyl-6-methoxyphenol + oxygen + NADPH + H+ => 2-methoxy-6-all trans-hexaprenyl-1,4-benzoquinol + H2O + NADP+ (EC 1.14.13; RXN3O-12)
   no enzyme is linked to this step in the database
6. S-adenosyl-L-methionine + 2-methoxy-6-all trans-hexaprenyl-1,4-benzoquinol => H+ + 6-methoxy-3-methyl-2-all-trans-hexaprenyl-1,4-benzoquinol + S-adenosyl-L-homocysteine (EC 2.1.1.201; RXN3O-54)
   enzyme: 2-hexaprenyl-6-methoxy-1,4-benzoquinol methyltransferase, encoded by COQ5 (YML110C); evidence: experimental, PMID 9083049
7. 6-methoxy-3-methyl-2-all-trans-hexaprenyl-1,4-benzoquinol + oxygen + a reduced two electron carrier => 3-demethylubiquinol-6 + H2O + an oxidized electron carrier (EC 1.14.99.60; RXN3O-75)
   enzyme: 5-demethoxyubiquinol hydroxylase, encoded by COQ7 (YOR125C); evidence: experimental, PMID 16624818
8. S-adenosyl-L-methionine + 3-demethylubiquinol-6 => H+ + ubiquinol-6 + S-adenosyl-L-homocysteine (EC 2.1.1.64; RXN3O-102)
   enzyme: S-adenosyl-L-methionine:2-hexaprenyl-3-methyl-5-hydroxy-6-methoxy-1,4-benzoquinol O-methyltransferase, encoded by COQ3 (YOL096C); evidence: experimental, PMID 10419476

Genes (5): COQ2, COQ6, COQ5, CAT5, COQ3
